STL-based Analysis of TRAIL-induced Apoptosis Challenges the Notion of Type I/Type II Cell Line Classification
STL-based Analysis of TRAIL-induced Apoptosis Challenges the Notion of Type I/Type II Cell Line Classification. Szymon Stoma, et al. PLoS Comput Biol. 2013 May;9(5):e1003056. PMC3649977, Figure 2

The activation of the membrane receptor by TRAIL binding promotes the assembly of the death-inducing signaling complexes (DISC), which recruit and activate initiator (pro-) caspases, including notably caspase-8 (C8) . The recruitment of initiator caspases is modulated by FLIP. Once activated, initiator caspases cleave and activate effector caspases such as caspase-3 (C3). This effect is reinforced by a feedback loop involving caspase-6 (C6). Effector caspases cleave essential structural proteins, inhibitors of DNase, and DNA repair proteins (PARP), eventually leading to cell death. The cellular effect of effector caspase activation is regulated by factors such as the X-linked inhibitor of apoptosis protein (XIAP), which blocks the proteolytic activity of caspase-3 by binding tightly to its active site and promotes its degradation via ubiquitination . In addition to the direct activation of effector caspases, initiator caspases also activate Bid and Bax . If not kept in check by inhibitors, most notably Bcl2, activated Bax directly contributes to the formation of pores in the mitochondria outer membrane, leading to MOMP . Following MOMP, critical apoptosis regulators, such as Smac and cytochrome c (CyC), translocate into the cytoplasm. Smac binds to and inactivates XIAP, thus relieving the inhibition of effector caspases by XIAP . Cytochrome c combines with Apaf-1 to form the apoptosome that in turn activates the initiator caspase-9 that activates effector caspases.

Text mining of the figure suggests these Homo sapiens genes: BCL2, BID, BAX, C6, XIAP
